MNXR99540: Fe3dhbzs3 Fe III reduction and offloading

Reaction: FMNH2 (MNXM1107623) + 2 2-3-dihydroxybenzoylserine trimer-Fe-III (MNXM146250) = FMN (MNXM1364147) + 2 Fe(2+) (MNXM1370983) + 2 2-3-dihydroxybenzoylserine trimer (MNXM145882)
Not balanced or not checked.

The same reaction in each source database:
- BiGG FEDHBZS3R2 (Fe3dhbzs3 Fe III reduction and offloading): 2 Fe2+ mitochondria + FMN C17H19N4O9P + 2 H+ + 2 2-3-dihydroxybenzoylserine trimer = Reduced FMN + 2 2-3-dihydroxybenzoylserine trimer-Fe-III
